MNXR185960: ent-kaur-16-ene,NADPH:oxygen oxidoreductase (hydroxylating)

Reaction: ent-kaur-16-ene (MNXM1188) + Reduced flavin (MNXM728242) + O2 (MNXM735438) = ent-kaur-16-en-19-ol (MNXM1364078) + Flavin (MNXM729101) + H2O (WATER)
Not balanced or not checked.
Compounds:
- ent-kaur-16-ene (MNXM1188; chebi:15415), C20H32, charge 0, SMILES C=C1C[C@@]23CC[C@@H]4C(C)(C)CCC[C@@]4(C)[C@@H]2CC[C@@H]1C3
- Reduced flavin (MNXM728242; seedM:cpd21035), C12H11N4O2*, charge 0, SMILES [*]N1C2=CC(C)=C(C)C=C2NC2C(=O)NC(=O)N=C21
- O2 (MNXM735438; chebi:15379), O2, charge 0, SMILES O=O
- ent-kaur-16-en-19-ol (MNXM1364078; chebi:15416), C20H32O, charge 0, SMILES C=C1C[C@@]23CC[C@@H]4[C@](C)(CO)CCC[C@@]4(C)[C@@H]2CC[C@@H]1C3
- Flavin (MNXM729101; seedM:cpd11630), C12H9N4O2*, charge 0, SMILES [*]N1C2=CC(C)=C(C)C=C2N=C2C(=O)NC(=O)N=C21
- H2O (WATER; mnx:WATER), H2O, charge 0, SMILES [H]O[H]

The same reaction in each source database:
- ModelSEED rxn44835 (ent-kaur-16-ene,NADPH:oxygen oxidoreductase (hydroxylating)): O2 + ent-Kaurene + Reduced flavin = H2O + H+ + Kaurenol + Flavin
